Type: synthetic organic

Targets:
1. P2Y12 receptor [P2RY12] (agonist, full agonist; pIC50 7.5-9.6; human; PMID 11502873)
2. P2Y1 receptor [P2RY1] (agonist; pKd 7.3; human; PMID 11502873)

Ligand: [3H]2MeSADP